Curated chemical-gene interactions, Comparative Toxicogenomics Database (part 58 of 72)
Organism: Homo sapiens

- [Air Pollutants results in increased abundance of the compound analog] which results in decreased expression of TIMP3 mRNA (PMID 38156290)
- [Air Pollutants results in increased abundance of the compound] which results in decreased expression of TIMP3 mRNA (PMID 38156290)
- [Air Pollutants results in increased abundance of the compound analog] which results in increased expression of TIMP4 mRNA (PMID 38156290)
- [Air Pollutants results in increased abundance of the compound] which results in increased expression of TINAGL1 mRNA (PMID 37586242)
- [[Gasoline co-treated with 1-Butanol] results in increased abundance of [the compound co-treated with Polycyclic Aromatic Hydrocarbons]] which results in increased expression of TINAGL1 mRNA (PMID 29432896)
- [[Gasoline co-treated with isobutyl alcohol] results in increased abundance of [the compound co-treated with Polycyclic Aromatic Hydrocarbons]] which results in decreased expression of TINF2 mRNA (PMID 29432896)
- [Air Pollutants results in increased abundance of the compound analog] which results in increased expression of TIPARP mRNA (PMID 38156290)
- [Air Pollutants results in increased abundance of the compound] which results in decreased expression of TIPARP mRNA (PMID 37586242)
- [Air Pollutants results in increased abundance of the compound] which results in increased expression of TIPARP mRNA (PMID 36685853, 38156290)
- alpha-naphthoflavone promotes the reaction [the compound results in increased expression of TIPARP mRNA] (PMID 21652769)
- [[Gasoline co-treated with 1-Butanol] results in increased abundance of [the compound co-treated with Polycyclic Aromatic Hydrocarbons]] which results in increased expression of TIPARP mRNA (PMID 29432896)
- [[Gasoline co-treated with Ethanol] results in increased abundance of [the compound co-treated with Polycyclic Aromatic Hydrocarbons]] which results in increased expression of TIPARP mRNA (PMID 29432896)
- [[Gasoline co-treated with isobutyl alcohol] results in increased abundance of [the compound co-treated with Polycyclic Aromatic Hydrocarbons]] which results in increased expression of TIPARP mRNA (PMID 29432896)
- [Gasoline results in increased abundance of [the compound co-treated with Polycyclic Aromatic Hydrocarbons]] which results in increased expression of TIPARP mRNA (PMID 29432896)
- Resveratrol inhibits the reaction [the compound results in increased expression of TIPARP mRNA] (PMID 21652769)
- [Vehicle Emissions results in increased abundance of the compound] which results in increased expression of TIPARP mRNA (PMID 36877189, 38156290)
- [Air Pollutants results in increased abundance of the compound] which results in decreased expression of TIPIN mRNA (PMID 37586242)
- [Air Pollutants results in increased abundance of the compound] which results in decreased expression of TIRAP-AS1 mRNA (PMID 38156290)
- [Vehicle Emissions results in increased abundance of the compound] which results in decreased expression of TJAP1 mRNA (PMID 36877189)
- 10-(6'-plastoquinonyl)decyltriphenylphosphonium inhibits the reaction [the compound results in decreased expression of TJP1 mRNA] (PMID 39393465)
- 10-(6'-plastoquinonyl)decyltriphenylphosphonium inhibits the reaction [the compound results in decreased expression of TJP1 protein] (PMID 39393465)
- 3-(4-methylphenylsulfonyl)-2-propenenitrile inhibits the reaction [the compound results in decreased expression of TJP1 protein] (PMID 39189708)
- Acetylcysteine inhibits the reaction [the compound results in decreased expression of TJP1 protein] (PMID 29235125, 32687961)
- chebulic acid inhibits the reaction [the compound results in decreased expression of TJP1 mRNA] (PMID 28724416)
- chebulic acid inhibits the reaction [the compound results in decreased expression of TJP1 protein] (PMID 28724416)
- chelex inhibits the reaction [the compound results in decreased expression of TJP1 protein] (PMID 39189708)
- CU-CPT22 inhibits the reaction [the compound results in decreased expression of TJP1 protein] (PMID 39189708)
- Deferoxamine inhibits the reaction [the compound results in decreased expression of TJP1 protein] (PMID 39189708)
- ethyl 6-(N-(2-chloro-4-fluorophenyl)sulfamoyl)cyclohex-1-ene-1-carboxylate inhibits the reaction [the compound results in decreased expression of TJP1 protein] (PMID 39189708)
- MK 2206 inhibits the reaction [the compound results in decreased expression of TJP1 protein] (PMID 32687961)
- N-(1,2,3,5,6,7-hexahydro-S-indacen-4-ylcarbamoyl)-4-(2-hydroxy-2-propanyl)-2-furansulfonamide inhibits the reaction [the compound results in decreased expression of TJP1 protein] (PMID 33159583)
- Rotenone inhibits the reaction [the compound results in decreased expression of TJP1 mRNA] (PMID 28724416)
- Rotenone inhibits the reaction [the compound results in decreased expression of TJP1 protein] (PMID 28724416)
- [Air Pollutants results in increased abundance of the compound analog] which results in decreased expression of TJP3 mRNA (PMID 38156290)
- [Air Pollutants results in increased abundance of the compound] which results in decreased expression of TJP3 mRNA (PMID 38156290)
- [Air Pollutants results in increased abundance of the compound] which results in increased expression of TJP3 mRNA (PMID 37586242)
- [Vehicle Emissions results in increased abundance of the compound] which affects the expression of TK2 mRNA (PMID 36877189)
- [Air Pollutants results in increased abundance of the compound] which results in increased expression of TKT mRNA (PMID 30278417)
- [[Gasoline co-treated with 1-Butanol] results in increased abundance of [the compound co-treated with Polycyclic Aromatic Hydrocarbons]] which results in increased expression of TKT mRNA (PMID 29432896)
- [Air Pollutants results in increased abundance of the compound] which results in decreased expression of TLCD3A mRNA (PMID 37586242)
- [Vehicle Emissions results in increased abundance of the compound] which results in decreased expression of TLCD3A mRNA (PMID 36877189)
- [Air Pollutants results in increased abundance of the compound] which results in increased expression of TLCD3B mRNA (PMID 37586242)
- [Air Pollutants results in increased abundance of the compound] which results in increased expression of TLDC2 mRNA (PMID 37586242)
- [Air Pollutants results in increased abundance of the compound analog] which results in decreased expression of TLE2 mRNA (PMID 38156290)
- [Air Pollutants results in increased abundance of the compound] which results in decreased expression of TLE2 mRNA (PMID 38156290)
- [Air Pollutants results in increased abundance of the compound] which results in decreased expression of TLE5 mRNA (PMID 38156290)
- [Air Pollutants results in increased abundance of the compound] which results in increased expression of TLE5 mRNA (PMID 37586242)
- [Air Pollutants results in increased abundance of the compound] which results in decreased expression of TLE7 mRNA (PMID 38200189)
- [Air Pollutants results in increased abundance of the compound] which results in decreased expression of TLN1 mRNA (PMID 38200189)
- [Air Pollutants results in increased abundance of [Carbon co-treated with the compound]] which results in increased expression of TLR2 mRNA (PMID 31268311)
- [Air Pollutants results in increased abundance of the compound analog] which results in increased expression of TLR2 mRNA (PMID 38156290)
- [Air Pollutants results in increased abundance of [the compound co-treated with Carbon co-treated with Sulfur Dioxide co-treated with Nitrogen Oxides]] which results in increased expression of TLR2 mRNA (PMID 31268311)
- [Air Pollutants results in increased abundance of the compound] which results in increased expression of TLR2 mRNA (PMID 38156290)
- CU-CPT22 inhibits the reaction [the compound results in increased expression of TLR2 mRNA] (PMID 39189708)
- CU-CPT22 inhibits the reaction [the compound results in increased expression of TLR2 protein] (PMID 39189708)
- [Vehicle Emissions results in increased abundance of the compound] which results in increased expression of TLR2 mRNA (PMID 29716632)
- [Air Pollutants results in increased abundance of the compound] which results in decreased expression of TLR3 mRNA (PMID 38156290)
- [Air Pollutants results in increased abundance of the compound] which results in decreased expression of TLR4 mRNA (PMID 38156290)
- [Air Pollutants results in increased abundance of the compound] which results in increased expression of TLR4 protein (PMID 35795853)
- ethyl 6-(N-(2-chloro-4-fluorophenyl)sulfamoyl)cyclohex-1-ene-1-carboxylate inhibits the reaction [the compound results in increased expression of TLR4 mRNA] (PMID 39189708)
- ethyl 6-(N-(2-chloro-4-fluorophenyl)sulfamoyl)cyclohex-1-ene-1-carboxylate inhibits the reaction [the compound results in increased expression of TLR4 protein] (PMID 39189708)
- salvianolic acid B inhibits the reaction [[Air Pollutants results in increased abundance of the compound] which results in increased expression of TLR4 protein] (PMID 35795853)
- ST2825 inhibits the reaction [[Air Pollutants results in increased abundance of the compound] which results in increased expression of TLR4 protein] (PMID 35795853)
- [Vehicle Emissions results in increased abundance of the compound] which results in increased expression of TLR4 mRNA (PMID 29716632)
- [Air Pollutants results in increased abundance of the compound] which results in increased expression of TLX1 mRNA (PMID 37586242)
- [Air Pollutants results in increased abundance of the compound] which results in increased expression of TLX2 mRNA (PMID 37586242)
- [Air Pollutants results in increased abundance of the compound] which results in decreased expression of TM2D1 mRNA (PMID 37586242)
- [Air Pollutants results in increased abundance of the compound] which results in decreased expression of TM2D2 mRNA (PMID 37586242)
- [Air Pollutants results in increased abundance of the compound] which results in decreased expression of TM2D3 mRNA (PMID 37586242)
- [Air Pollutants results in increased abundance of the compound] which results in decreased expression of TM4SF1 mRNA (PMID 38156290)
- [Air Pollutants results in increased abundance of the compound] which results in increased expression of TM4SF19 mRNA (PMID 38156290)
- [Air Pollutants results in increased abundance of the compound] which results in decreased expression of TM6SF1 mRNA (PMID 37586242)
- [Air Pollutants results in increased abundance of the compound] which results in increased expression of TM6SF1 mRNA (PMID 38156290)
- [Air Pollutants results in increased abundance of the compound] which results in decreased expression of TM7SF2 mRNA (PMID 38156290)
- [Vehicle Emissions results in increased abundance of the compound] which results in decreased expression of TM9SF1 mRNA (PMID 36877189)
- [Air Pollutants results in increased abundance of the compound] which results in decreased expression of TM9SF2 mRNA (PMID 37586242)
- [Vehicle Emissions results in increased abundance of the compound] which results in decreased expression of TM9SF4 mRNA (PMID 36877189)
- [Air Pollutants results in increased abundance of the compound] which results in decreased expression of TMA16 mRNA (PMID 37586242)
- [Air Pollutants results in increased abundance of the compound] which results in decreased expression of TMA7 mRNA (PMID 37586242)
- [Air Pollutants results in increased abundance of the compound analog] which results in decreased expression of TMC5 mRNA (PMID 38156290)
- [Air Pollutants results in increased abundance of the compound] which results in decreased expression of TMC5 mRNA (PMID 38156290)
- [Air Pollutants results in increased abundance of the compound] which results in increased expression of TMC5 mRNA (PMID 37586242)
- [Air Pollutants results in increased abundance of the compound] which results in increased expression of TMC6 mRNA (PMID 37586242)
- [[Gasoline co-treated with 1-Butanol] results in increased abundance of [the compound co-treated with Polycyclic Aromatic Hydrocarbons]] which results in increased expression of TMC6 mRNA (PMID 29432896)
- [Air Pollutants results in increased abundance of the compound] which results in increased expression of TMC8 mRNA (PMID 37586242)
- [Air Pollutants results in increased abundance of the compound] which results in decreased expression of TMCO1 mRNA (PMID 37586242)
- [Air Pollutants results in increased abundance of the compound] which results in decreased expression of TMCO6 mRNA (PMID 37586242)
- [Air Pollutants results in increased abundance of the compound] which results in decreased expression of TMDD1 mRNA (PMID 38200189)
- [Air Pollutants results in increased abundance of the compound] which results in decreased expression of TMED9 mRNA (PMID 37586242)
- [Air Pollutants results in increased abundance of the compound analog] which results in increased expression of TMEM106A mRNA (PMID 38156290)
- [Air Pollutants results in increased abundance of the compound] which results in increased expression of TMEM106A mRNA (PMID 38156290)
- [[Gasoline co-treated with 1-Butanol] results in increased abundance of [the compound co-treated with Polycyclic Aromatic Hydrocarbons]] which results in decreased expression of TMEM106A mRNA (PMID 29432896)
- [Gasoline results in increased abundance of [the compound co-treated with Polycyclic Aromatic Hydrocarbons]] which results in decreased expression of TMEM106A mRNA (PMID 29432896)
- [Gasoline results in increased abundance of [the compound co-treated with Polycyclic Aromatic Hydrocarbons]] which results in increased expression of TMEM106C mRNA (PMID 29432896)
- [Vehicle Emissions results in increased abundance of the compound] which results in increased expression of TMEM106C mRNA (PMID 36877189)
- [Air Pollutants results in increased abundance of the compound] which results in decreased expression of TMEM109 mRNA (PMID 38156290)
- [Air Pollutants results in increased abundance of the compound] which results in decreased expression of TMEM117 mRNA (PMID 37586242)
- [Air Pollutants results in increased abundance of the compound] which results in decreased expression of TMEM123 mRNA (PMID 37586242)
- [Vehicle Emissions results in increased abundance of the compound] which results in decreased expression of TMEM123 mRNA (PMID 36877189)
- [Air Pollutants results in increased abundance of the compound] which results in decreased expression of TMEM125 mRNA (PMID 38200189)
- [Air Pollutants results in increased abundance of the compound] which results in decreased expression of TMEM126A mRNA (PMID 37586242)
- [Air Pollutants results in increased abundance of the compound] which results in decreased expression of TMEM126B mRNA (PMID 37586242)
- [[Gasoline co-treated with 1-Butanol] results in increased abundance of [the compound co-treated with Polycyclic Aromatic Hydrocarbons]] which results in decreased expression of TMEM126B mRNA (PMID 29432896)
- [[Gasoline co-treated with Ethanol] results in increased abundance of [the compound co-treated with Polycyclic Aromatic Hydrocarbons]] which results in decreased expression of TMEM126B mRNA (PMID 29432896)
- [Air Pollutants results in increased abundance of the compound] which results in decreased expression of TMEM128 mRNA (PMID 37586242)
- [Air Pollutants results in increased abundance of the compound] which results in decreased expression of TMEM129 mRNA (PMID 38156290)
- [Air Pollutants results in increased abundance of the compound] which results in decreased expression of TMEM130 mRNA (PMID 38156290)
- [Air Pollutants results in increased abundance of the compound] which results in increased expression of TMEM131 mRNA (PMID 37586242)
- [Vehicle Emissions results in increased abundance of the compound] which results in decreased expression of TMEM131L mRNA (PMID 36877189)
- [[Gasoline co-treated with 1-Butanol] results in increased abundance of [the compound co-treated with Polycyclic Aromatic Hydrocarbons]] which results in increased expression of TMEM134 mRNA (PMID 29432896)
- [Air Pollutants results in increased abundance of the compound analog] which results in decreased expression of TMEM139 mRNA (PMID 38156290)
- [Air Pollutants results in increased abundance of the compound] which results in decreased expression of TMEM139 mRNA (PMID 38156290)
- [Air Pollutants results in increased abundance of the compound] which results in decreased expression of TMEM14A mRNA (PMID 37586242, 38156290)
- [Air Pollutants results in increased abundance of the compound] which results in decreased expression of TMEM14B mRNA (PMID 37586242)
- [Air Pollutants results in increased abundance of the compound] which results in decreased expression of TMEM14C mRNA (PMID 37586242)
- [Air Pollutants results in increased abundance of the compound analog] which results in increased expression of TMEM154 mRNA (PMID 38156290)
- [Air Pollutants results in increased abundance of the compound] which results in increased expression of TMEM154 mRNA (PMID 38156290)
- [Air Pollutants results in increased abundance of the compound analog] which results in increased expression of TMEM156 mRNA (PMID 38156290)
- [Air Pollutants results in increased abundance of the compound] which results in increased expression of TMEM156 mRNA (PMID 36685853, 38156290)
- [Air Pollutants results in increased abundance of the compound analog] which results in decreased expression of TMEM158 mRNA (PMID 38156290)
- [Air Pollutants results in increased abundance of the compound] which results in decreased expression of TMEM158 mRNA (PMID 37586242, 38156290)
- [[Gasoline co-treated with Ethanol] results in increased abundance of [the compound co-treated with Polycyclic Aromatic Hydrocarbons]] which results in decreased expression of TMEM158 mRNA (PMID 29432896)
- [Air Pollutants results in increased abundance of the compound] which results in decreased expression of TMEM160 mRNA (PMID 38156290)
- 2-methyl-2H-pyrazole-3-carboxylic acid (2-methyl-4-o-tolylazophenyl)amide inhibits the reaction [the compound results in decreased expression of TMEM161A mRNA] (PMID 28655636)
- [Air Pollutants results in increased abundance of the compound] which results in decreased expression of TMEM167A mRNA (PMID 37586242)
- [Air Pollutants results in increased abundance of the compound] which results in decreased expression of TMEM167B mRNA (PMID 37586242)
- [Air Pollutants results in increased abundance of the compound] which results in decreased expression of TMEM17 mRNA (PMID 37586242)
- [Gasoline results in increased abundance of [the compound co-treated with Polycyclic Aromatic Hydrocarbons]] which results in increased expression of TMEM17 mRNA (PMID 29432896)
- TMEM175 gene SNP affects the susceptibility to [Air Pollutants results in increased abundance of the compound] (PMID 38970158)
- [Air Pollutants results in increased abundance of the compound] which results in increased expression of TMEM176B mRNA (PMID 37586242)
- [Air Pollutants results in increased abundance of the compound analog] which results in decreased expression of TMEM178B mRNA (PMID 38156290)
- [Air Pollutants results in increased abundance of the compound] which results in decreased expression of TMEM178B mRNA (PMID 38156290)
- [Air Pollutants results in increased abundance of the compound] which results in increased expression of TMEM182 mRNA (PMID 38156290)
- [Air Pollutants results in increased abundance of the compound] which results in decreased expression of TMEM184C mRNA (PMID 37586242)
- [Air Pollutants results in increased abundance of the compound] which results in decreased expression of TMEM186 mRNA (PMID 37586242)
- [Air Pollutants results in increased abundance of the compound] which results in decreased expression of TMEM19 mRNA (PMID 38156290)
- [Air Pollutants results in increased abundance of the compound] which results in increased expression of TMEM190 mRNA (PMID 37586242)
- [[Gasoline co-treated with 1-Butanol] results in increased abundance of [the compound co-treated with Polycyclic Aromatic Hydrocarbons]] which results in decreased expression of TMEM191A mRNA (PMID 29432896)
- [Air Pollutants results in increased abundance of the compound] which results in decreased expression of TMEM192 mRNA (PMID 37586242)
- [Air Pollutants results in increased abundance of the compound] which results in increased expression of TMEM192 mRNA (PMID 38156290)
- [Air Pollutants results in increased abundance of the compound] which results in decreased expression of TMEM200A mRNA (PMID 37586242)
- [Air Pollutants results in increased abundance of the compound] which results in decreased expression of TMEM200B mRNA (PMID 37586242)
- [Air Pollutants results in increased abundance of the compound] which results in decreased expression of TMEM203 mRNA (PMID 37586242)
- [[Gasoline co-treated with 1-Butanol] results in increased abundance of [the compound co-treated with Polycyclic Aromatic Hydrocarbons]] which results in decreased expression of TMEM205 mRNA (PMID 29432896)
- [Air Pollutants results in increased abundance of the compound] which results in decreased expression of TMEM208 mRNA (PMID 37586242)
- [Air Pollutants results in increased abundance of the compound] which results in increased expression of TMEM209 mRNA (PMID 38156290)
- [Air Pollutants results in increased abundance of the compound] which results in increased expression of TMEM212 mRNA (PMID 37586242)
- [Air Pollutants results in increased abundance of the compound] which results in increased expression of TMEM214 mRNA (PMID 37586242)
- [Air Pollutants results in increased abundance of the compound] which results in increased expression of TMEM217 mRNA (PMID 38156290)
- [Air Pollutants results in increased abundance of the compound] which results in decreased expression of TMEM220 mRNA (PMID 37586242)
- [Air Pollutants results in increased abundance of the compound] which results in increased expression of TMEM225B mRNA (PMID 38156290)
- [Air Pollutants results in increased abundance of the compound analog] which results in increased expression of TMEM231 mRNA (PMID 38156290)
- [Air Pollutants results in increased abundance of the compound] which results in decreased expression of TMEM231 mRNA (PMID 37586242)
- [Air Pollutants results in increased abundance of the compound] which results in increased expression of TMEM231 mRNA (PMID 38156290)
- [Air Pollutants results in increased abundance of the compound] which results in decreased expression of TMEM237 mRNA (PMID 37586242)
- [Air Pollutants results in increased abundance of the compound] which results in decreased expression of TMEM243 mRNA (PMID 37586242)
- 2-methyl-2H-pyrazole-3-carboxylic acid (2-methyl-4-o-tolylazophenyl)amide inhibits the reaction [the compound results in increased expression of TMEM25 mRNA] (PMID 28655636)
- [Vehicle Emissions results in increased abundance of the compound] which results in decreased expression of TMEM25 mRNA (PMID 36877189)
- [Air Pollutants results in increased abundance of the compound] which results in decreased expression of TMEM250 mRNA (PMID 37586242)
- [Air Pollutants results in increased abundance of the compound] which results in decreased expression of TMEM251 mRNA (PMID 37586242)
- [Vehicle Emissions results in increased abundance of the compound] which results in increased expression of TMEM254 mRNA (PMID 36877189)
- [Air Pollutants results in increased abundance of the compound] which results in decreased expression of TMEM255A mRNA (PMID 37586242)
- [[Gasoline co-treated with 1-Butanol] results in increased abundance of [the compound co-treated with Polycyclic Aromatic Hydrocarbons]] which results in decreased expression of TMEM256 mRNA (PMID 29432896)
- [Air Pollutants results in increased abundance of the compound] which results in increased expression of TMEM259 mRNA (PMID 37586242)
- [[Gasoline co-treated with 1-Butanol] results in increased abundance of [the compound co-treated with Polycyclic Aromatic Hydrocarbons]] which results in increased expression of TMEM259 mRNA (PMID 29432896)
- [[Gasoline co-treated with Ethanol] results in increased abundance of [the compound co-treated with Polycyclic Aromatic Hydrocarbons]] which results in increased expression of TMEM259 mRNA (PMID 29432896)
- [Gasoline results in increased abundance of [the compound co-treated with Polycyclic Aromatic Hydrocarbons]] which results in increased expression of TMEM259 mRNA (PMID 29432896)
- [Vehicle Emissions results in increased abundance of the compound] which affects the expression of TMEM259 mRNA (PMID 36877189)
- [Air Pollutants results in increased abundance of the compound] which results in decreased expression of TMEM26 mRNA (PMID 38156290)
- [Air Pollutants results in increased abundance of the compound] which results in decreased expression of TMEM260 mRNA (PMID 37586242)
- [Air Pollutants results in increased abundance of the compound] which results in decreased expression of TMEM263 mRNA (PMID 37586242)
- [Air Pollutants results in increased abundance of the compound analog] which results in increased expression of TMEM268 mRNA (PMID 38156290)
- [Air Pollutants results in increased abundance of the compound] which results in decreased expression of TMEM268 mRNA (PMID 37586242)
- [Air Pollutants results in increased abundance of the compound] which results in increased expression of TMEM268 mRNA (PMID 38156290)
- 2-methyl-2H-pyrazole-3-carboxylic acid (2-methyl-4-o-tolylazophenyl)amide inhibits the reaction [the compound results in increased expression of TMEM278 mRNA] (PMID 28655636)
- [Air Pollutants results in increased abundance of the compound] which results in increased expression of TMEM30B mRNA (PMID 37586242, 38156290)
- [Air Pollutants results in increased abundance of the compound] which results in decreased expression of TMEM35A mRNA (PMID 37586242)
- [Air Pollutants results in increased abundance of the compound analog] which results in decreased expression of TMEM37 mRNA (PMID 38156290)
- [Air Pollutants results in increased abundance of the compound] which results in decreased expression of TMEM37 mRNA (PMID 38156290)
- [Air Pollutants results in increased abundance of the compound] which results in decreased expression of TMEM38B mRNA (PMID 37586242)
- [Air Pollutants results in increased abundance of the compound] which results in increased expression of TMEM38B mRNA (PMID 38156290)
- [Air Pollutants results in increased abundance of the compound analog] which results in increased expression of TMEM39A mRNA (PMID 38156290)
- [Air Pollutants results in increased abundance of the compound] which results in increased expression of TMEM39A mRNA (PMID 38156290)
- [Air Pollutants results in increased abundance of the compound] which results in decreased expression of TMEM41B mRNA (PMID 37586242)
- [Air Pollutants results in increased abundance of the compound] which results in increased expression of TMEM41B mRNA (PMID 38156290)
- [[Gasoline co-treated with isobutyl alcohol] results in increased abundance of [the compound co-treated with Polycyclic Aromatic Hydrocarbons]] which results in decreased expression of TMEM44 mRNA (PMID 29432896)
- [Gasoline results in increased abundance of [the compound co-treated with Polycyclic Aromatic Hydrocarbons]] which results in decreased expression of TMEM44 mRNA (PMID 29432896)
- [Air Pollutants results in increased abundance of the compound] which results in decreased expression of TMEM45A mRNA (PMID 37586242, 38156290)
- [Air Pollutants results in increased abundance of the compound analog] which results in increased expression of TMEM45B mRNA (PMID 38156290)
- [Air Pollutants results in increased abundance of the compound] which results in increased expression of TMEM45B mRNA (PMID 38156290)
- [Air Pollutants results in increased abundance of the compound] which results in decreased expression of TMEM47 mRNA (PMID 37586242)
- [Air Pollutants results in increased abundance of the compound] which results in decreased expression of TMEM50B mRNA (PMID 38156290)
- [[Gasoline co-treated with 1-Butanol] results in increased abundance of [the compound co-treated with Polycyclic Aromatic Hydrocarbons]] which results in decreased expression of TMEM50B mRNA (PMID 29432896)
- [[Gasoline co-treated with isobutyl alcohol] results in increased abundance of [the compound co-treated with Polycyclic Aromatic Hydrocarbons]] which results in decreased expression of TMEM50B mRNA (PMID 29432896)
- [Vehicle Emissions results in increased abundance of the compound] which results in decreased expression of TMEM51 mRNA (PMID 36877189)
- [[Gasoline co-treated with 1-Butanol] results in increased abundance of [the compound co-treated with Polycyclic Aromatic Hydrocarbons]] which results in increased expression of TMEM54 mRNA (PMID 29432896)
- [[Gasoline co-treated with isobutyl alcohol] results in increased abundance of [the compound co-treated with Polycyclic Aromatic Hydrocarbons]] which results in increased expression of TMEM54 mRNA (PMID 29432896)
- [Vehicle Emissions results in increased abundance of the compound] which affects the expression of TMEM59 mRNA (PMID 36877189)
- [Air Pollutants results in increased abundance of the compound] which results in decreased expression of TMEM60 mRNA (PMID 37586242)
- [Air Pollutants results in increased abundance of the compound] which results in increased expression of TMEM62 mRNA (PMID 38156290)
- [Air Pollutants results in increased abundance of the compound] which results in decreased expression of TMEM64 mRNA (PMID 37586242)
- [Air Pollutants results in increased abundance of the compound analog] which results in increased expression of TMEM65 mRNA (PMID 38156290)
- [Air Pollutants results in increased abundance of the compound] which results in decreased expression of TMEM68 mRNA (PMID 37586242)

Compound: Particulate Matter (MeSH D052638)
